Negative regulation of MC4R receptor signaling by MGRN1_Food intake (Human)
GO-CAM causal activity model. Organism: Homo sapiens.

Steps, upstream to downstream:
1. receptor ligand activity, enabled by POMC [PMID 8392067]
   input: MC4R [PMID 8392067]
   occurs in: extracellular region [PMID 8392067]
   part of: adenylate cyclase-activating G protein-coupled receptor signaling pathway (part of negative regulation of appetite) [PMID 8392067]
   directly positively regulates (+) step 3 (MC4R melanocyte-stimulating hormone receptor activity) [PMID 8463333]
2. protein sequestering activity, enabled by MGRN1 [PMID 19737927]
   input: MC4R [PMID 19737927]
   occurs in: cytosol [PMID 19737927]
   part of: negative regulation of G protein-coupled receptor signaling pathway (part of positive regulation of appetite) [PMID 19737927]
   directly negatively regulates (-) step 3 (MC4R melanocyte-stimulating hormone receptor activity) [PMID 19737927]
3. melanocyte-stimulating hormone receptor activity, enabled by MC4R [PMID 33858992]
   input: GNAS [PMID 33858992]
   occurs in: non-motile cilium membrane [PMID 29311635]
   part of: adenylate cyclase-activating G protein-coupled receptor signaling pathway (part of negative regulation of appetite) [PMID 33858992]
   directly positively regulates (+) step 4 (GNAS G protein activity) [PMID 8463333]
4. G protein activity, enabled by GNAS [PMID 17110384]
   occurs in: cytoplasmic side of plasma membrane [PMID 12135370]
   part of: adenylate cyclase-activating G protein-coupled receptor signaling pathway [PMID 17110384]
   directly positively regulates (+) step 5 (ADCY3 adenylate cyclase activity) [PMID 17110384]
5. adenylate cyclase activity, enabled by ADCY3 [GO_REF:0000024]
   occurs in: non-motile cilium membrane [PMID 29311635]
   output: 3',5'-cyclic AMP [PMID 17916776, PMID 23842570]
   part of: adenylate cyclase-activating G protein-coupled receptor signaling pathway [GO_REF:0000024]

Gene products: ADCY3, GNAS, MC4R, MGRN1, POMC